Pathway figure: EBV-induced oncogenesis through the JAK/STAT signaling pathway
Paper: Signaling pathways of EBV-induced oncogenesis. Yin Luo, et al. Cancer Cell Int. 2021;21:93. PMC7868022, F3
Possible Homo sapiens genes, matched automatically to the figure's text: JAK3, STAT3, HLX, SPIB, NKX6-3, BCL2L11, IL4R
Possible Mus musculus genes, matched automatically to the figure's text: Jak3, Stat3, Hlx, Spib, Nkx6-3, Bcl2l11

Caption: EBV-induced oncogenesis through the JAK/STAT signaling pathway. When JAK is activated, it can phosphorylate STAT, and then dimeric STAT is exposed to the nuclear signal and enters the nucleus to participate in regulating gene expression. LMP1 can activate JAKs and then activate the STAT dimer, which promotes the corresponding transcriptional regulation in the nucleus and can provide feedback and enhance the regulation of its own expression. LMP1 enhances the transcription of AP-1 through JAK/STAT and promotes the expression of PD-L1 to avoid immune surveillance. LMP1 and LMP2A can activate HLX to inhibit apoptosis
